Relations of Homo sapiens TMPRSS11GP in Comparative Toxicogenomics Database, through Pathway Commons

TMPRSS11GP is affected by S-(1,2-dichlorovinyl)-L-cysteine [PMID 35811015]; lipopolysaccharide [PMID 35811015]; sodium arsenite [PMID 25879800].